Left side:
- an aliphatic amine [primary aliphatic ammonium ion]: CHEBI:58001; formula CH5NR, charge 1; SMILES [1*]C[NH3+]
- A [hydrogen acceptor]: CHEBI:13193; formula R, charge 0; SMILES *
- H2O [water]: CHEBI:15377; formula H2O, charge 0; SMILES O
Right side:
- an aldehyde [aldehyde]: CHEBI:17478; formula CHOR, charge 0; SMILES *C=O
- AH2 [hydrogen donor]: CHEBI:17499; formula H2R, charge 0; SMILES [H]*[H]
- NH4(+) [ammonium]: CHEBI:28938; formula H4N, charge 1; SMILES [NH4+]
Reaction SMILES (left to right): [1*]C[NH3+].*.[H]O[H]>>*C([H])=O.[H]*[H].[H][N+]([H])([H])[H]
Status: approved, chemically balanced.

Enzymes curated in Swiss-Prot (2 proteins, 2 organisms):
- Pseudomonas putida (Arthrobacter siderocapsulatus): qhnDH, Quinohemoprotein amine dehydrogenase subunit gamma (P0A182; physiological direction left-to-right; experimental; PMID:27315927)
- Pseudomonas putida (strain ATCC 47054 / DSM 6125 / CFBP 8728 / NCIMB 11950 / KT2440): qhnDH, Quinohemoprotein amine dehydrogenase subunit gamma (P0A181; physiological direction left-to-right; by similarity)

Literature: PMID:11704672, PMID:12686145

These participants make up RHEA:51128: an aliphatic amine + A + H2O = an aldehyde + AH2 + NH4(+)
Gene Ontology function: GO:0030058 aliphatic amine dehydrogenase activity
General form of 3 reaction(s):
- a primary methyl amine + O2 + H2O = an aldehyde + H2O2 + NH4(+) (RHEA:16153)
- 2 Fe(III)-[cytochrome c550] + an aliphatic amine + H2O = 2 Fe(II)-[cytochrome c550] + an aldehyde + NH4(+) + 2 H(+) (RHEA:21916)
- 2 oxidized [amicyanin] + methylamine + H2O = 2 reduced [amicyanin] + formaldehyde + NH4(+) + 2 H(+) (RHEA:30207)
